Reaction: 2-oxoglutarate + O2 + 1-deoxypentalenate = CO2 + succinate + 1-deoxy-11beta-hydroxypentalenate
Mass and charge balanced.

The same reaction in each source database:
- KEGG: 1-Deoxypentalenate + 2-Oxoglutarate + Oxygen <=> 1-Deoxy-11beta-hydroxypentalenate + Succinate + CO2
- MetaCyc: 1-deoxypentalenate + 2-oxoglutarate + dioxygen => 1-deoxy-11beta-hydroxypentalenate + succinate + CO2
- Rhea: 1-deoxypentalenate + 2-oxoglutarate + O2 = 1-deoxy-11beta-hydroxypentalenate + succinate + CO2
- ModelSEED: O2 + 2-Oxoglutarate + 1-deoxypentalenate = CO2 + Succinate + 11beta-hydroxy-1-deoxypentalenate
- ModelSEED: O2 + 2-Oxoglutarate + 1-Deoxypentalenate = CO2 + Succinate + 1-Deoxy-11beta-hydroxypentalenate

Names: 1-deoxypentalenic acid,2-oxoglutarate:oxygen oxidoreductase; 1-deoxypentalenate dioxygenase; RXN-12651.c; 1-deoxypentalenic acid 11beta-hydroxylase
EC numbers: 1.14.11.-; 1.14.11.35 (1-deoxypentalenic acid 11beta-hydroxylase)
Source identifiers: KEGG R10157, MetaCyc RXN-12651, Rhea 34619, ModelSEED rxn23079, ModelSEED rxn40046
MetaNetX MNXR113523
